Automatic matches of the figure's words to Homo sapiens gene names (unchecked): CASR, BAD, GATA4, DLD

Caption: The diagram demonstrating the mechanism of cardioprotection by AsIV via downregulation of CaSR. The stimulation of cardiomyocytes by excessive extracellular Ca2+, Iso and GdCl3 induces overload of [Ca2+]i through CaSR/IP3R pathway. The increased [Ca2+]i leads to activation of CaMKII and CaN signaling pathway, resulting in cardiac hypertrophy and apoptosis. AsIV inhibits cardiac hypertrophy and apoptosis through downregulation of CaSR and IP3R expression and activation of SERCA 2a.
Paper: Calcium Sensing Receptor-Related Pathway Contributes to Cardiac Injury and the Mechanism of Astragaloside IV on Cardioprotection. Meili Lu, et al. Front Pharmacol. 2018;9:1163. PMC6193074, FIGURE 10
Pathway figure: Cardioprotection by AsIV through CaSR/IP3R pathway
